Reaction: CO2 + 2 NADP(+) + Decanoyl-ACP + ACP + H2O = Octanoyl-ACP + Malonyl-acyl-carrierprotein- + 2 NADPH
Not balanced or not checked.
Compounds:
- CO2 (MNXM13; chebi:16526), CO2, charge 0, SMILES O=C=O
- NADP(+) (MNXM5; chebi:58349), C21H25N7O17P3, charge -3, SMILES NC(=O)C1=CC=C[N+]([C@@H]2O[C@H](COP(=O)([O-])OP(=O)([O-])OC[C@H]3O[C@@H](N4C=NC5=C4N=CN=C5N)[C@H](OP(=O)([O-])[O-])[C@@H]3O)[C@@H](O)[C@H]2O)=C1
- Decanoyl-ACP (MNXM728618; seedM:cpd11474)
- ACP (MNXM740696; seedM:cpd11493)
- H2O (WATER; mnx:WATER), H2O, charge 0, SMILES [H]O[H]
- Octanoyl-ACP (MNXM728540; seedM:cpd11470)
- Malonyl-acyl-carrierprotein- (MNXM731940; seedM:cpd11492)
- NADPH (MNXM738702; chebi:57783), C21H26N7O17P3, charge -4, SMILES NC(=O)C1=CN([C@@H]2O[C@H](COP(=O)([O-])OP(=O)([O-])OC[C@H]3O[C@@H](N4C=NC5=C4N=CN=C5N)[C@H](OP(=O)([O-])[O-])[C@@H]3O)[C@@H](O)[C@H]2O)C=CC1

The same reaction in each source database:
- ModelSEED: 2 NADPH + 2 H+ + Octanoyl-ACP + Malonyl-acyl-carrierprotein- = H2O + 2 NADP + CO2 + Decanoyl-ACP + ACP

Names: fatty-acyl-ACP synthase (n-C10:0ACP), mitochondrial; FAS100ACPm; fatty-acyl-ACP synthase (n-C10:0ACP)

Source identifiers: ModelSEED rxn09442
MetaNetX MNXR136030
